Organism: Homo sapiens
Source: CORUM
Cell line: HEK293 cells
Purification: coimmunoprecipitation
Reference: PMID 16931572

Subunits (2):
- CAV1 (caveolin 1): Caveolin-1
- GLP1R (glucagon like peptide 1 receptor): Glucagon-like peptide 1 receptor

Complex: CAV1-GLP1R complex
In unstimulated cells, the GLP-1R is localized on the cell membrane and in highly mobile intracellular compartments where it associates with caveolin-1. The interaction with caveolin-1 is necessary for the proper targeting of the GLP-1R to the membrane. GLP-1R constitutively cycles between cytoplasm and cell membrane. In response to agonist stimulation, the GLP-1R is rapidly internalized in association with caveolin-1; and the localization of the GLP-1R in lipid rafts affects its ability to induce transactivation of the EGF receptor leading to stimulation of ERK1/2 phosphorylation.
Functions: G protein-coupled receptor signaling pathway; receptor internalization; membrane raft; ERK1 and ERK2 cascade; protein localization to membrane
